A drug

Properties:
* Formula: C11H16N2O3
* Exact mass: 224.1161
* Mol weight: 224.26

Efficacy:
* Sedative-hypnotic

Pathways of the targets:
* Neuroactive ligand-receptor interaction (hsa04080)
* GABAergic synapse (hsa04727)

Class:
* Neuropsychiatric agent
* DG01837  Barbiturate sedative-hypnotics

Name of this drug: Talbutal (INN)
KEGG drug D06887
Also called: Lotusate (TN)

Classification:
* Anatomical Therapeutic Chemical (ATC) classification > N NERVOUS SYSTEM > N05 PSYCHOLEPTICS > N05C HYPNOTICS AND SEDATIVES > N05CA Barbiturates, plain > N05CA07 Talbutal
* Drug groups > Neuropsychiatric agent > DG01837  Barbiturate sedative-hypnotics
* Target-based classification of drugs > Ion channels > Ligand-gated ion channels > GABA (ionotropic) > GABR

Comment:
* Barbiturates
* ATC code: N05CA07

Cross-references:
* CAS: 115-44-6
* PubChem: 49661787
* LigandBox: D06887
* NIKKAJI: J47.150J
